porcn (ZFIN:ZDB-GENE-081105-87)
GO-CAM causal activity model. Organism: Danio rerio.

Annotated activities:
- porcn acts causally upstream of or within convergent extension involved in gastrulation [PMID 22357957]
- porcn acts causally upstream of or within Wnt protein secretion [PMID 22357957]
- porcn acts causally upstream of or within protein lipidation [PMID 22357957]